Transcription factor regulation in adipogenesis
Organism: Homo sapiens. WikiPathways WP3599.
Classified as: signaling pathway pertinent to development; fat cell

The transcription factors involved in adipogenesis are shown in the current pathway. Adipogensis is the biological proces of cell differentation in which preadipocytes are converted into adipocytes. 

Proteins on this pathway have targeted assays available via the CPTAC Assay Portal.

How the pathway is wired (the order is not curated; it follows the arrows of the diagram):
1. INSR is converted to extracellular region (PMID 17167474)
2. extracellular region leads to CREB1 [nucleus] (dashed line; PMID 22079269)
3. extracellular region leads to FOXO1A [nucleus] (dashed line; PMID 22079269)
4. CREB1 [nucleus] leads to CEBPB [extracellular region]
5. FOXO1A [nucleus] inhibits PPARG [nucleus] (dashed line; PMID 22079269)
6. PPARG [nucleus] leads to CEBPA [nucleus] (PMID 21807935, 22079269)
7. PPARG [nucleus] leads to extracellular region (PMID 21807935)
8. CEBPA [nucleus] leads to PPARG [nucleus] (PMID 21807935, 22079269)
9. CEBPA [nucleus] stimulates extracellular region (PMID 21807935)
10. Glucocorticoids leads to NR3C1 [nucleus] (dashed line; PMID 22079269)
11. NR3C1 [nucleus] leads to CEBPD [extracellular region] (PMID 22079269)
12. NR3C1 [nucleus] leads to PPARG [nucleus] (PMID 22079269)
13. NRIP1 inhibits GLUT4 (SLC2A4) (PMID 21193034)
14. vesicle leads to JNK (MAPK8) (PMID 17167474)
15. JNK (MAPK8) inhibits extracellular region (dashed line; PMID 17167474)
16. ROS leads to JNK (MAPK8) (PMID 17167474)
17. TWIST1 [nucleus] leads to PPARGC1A [nucleus] (PMID 22969750)
18. extracellular region leads to CEBPA [nucleus] (PMID 21807935)
19. extracellular region leads to PPARG [nucleus] (PMID 21807935)
20. LPIN1 [nucleus] leads to PPARG [nucleus] (PMID 20530740)
21. RXRA [nucleus] leads to PCK2 [nucleus] (PMID 7799943, 14739072)
22. PCK2 [nucleus] stimulates mitochondria (with PPARGC1A [nucleus]; PMID 7799943, 22969750)
23. NRIP1 [nucleus] inhibits extracellular region (PMID 21193034)

Also drawn, without a connecting line: IRS1 [extracellular region]; IRS2 [extracellular region]; TNF [extracellular region]; IL6 [extracellular region]; LEP [extracellular region]; ADIPOQ [extracellular region]

Members (22): INSR, RXRA, LPIN1, PCK2, CEBPA, SLC2A4, PPARG, CREB1, CEBPB, CEBPD, NR3C1, NRIP1, IRS1, IRS2, ADIPOQ, LEP, MAPK8, FOXO1, TWIST1, PPARGC1A, TNF, IL6

Compounds: Glucocorticoids (CHEBI:24261)

Diagram labels: Mitochondria; Lipids/FA oxidation; Lipids; Nucleus; Genes involved in: Mitochondrial uncoupling FA Beta-oxidation Oxidative phosphorylation TCA cycle Glycolysis; Adipocyte Secretory Products
Literature for components:
- INSR: PMID 17167474
- RXRA: PMID 7799943, 14739072
- LPIN1: PMID 20530740
- PCK2: PMID 7799943, 14739072
- CEBPA: PMID 21807935, 22079269
- GLUT4 (SLC2A4): PMID 21193034
- PPARG: PMID 21807935, 22079269, 7799943, 14739072
- CREB1: PMID 22079269
- NR3C1: PMID 22079269
- NRIP1: PMID 21193034
- JNK (MAPK8): PMID 17167474
- FOXO1A: PMID 22079269
- TWIST1: PMID 22969750
- PPARGC1A: PMID 22969750
References:
- Tontonoz P et al. (1995) PPAR gamma 2 regulates adipose expression of the phosphoenolpyruvate carboxykinase gene. Mol Cell Biol. PMID 7799943
- Miranda M et al. (2010) Lpin1 in human visceral and subcutaneous adipose tissue: similar levels but different associations with lipogenic and lipolyticgenes. Am J Physiol Endocrinol Metab. PMID 20530740
- Lowe CE et al. (2011) Adipogenesis at a glance. J Cell Sci. PMID 21807935
- Siersbæk R et al. (2012) Transcriptional networks and chromatin remodeling controlling adipogenesis. Trends Endocrinol Metab. PMID 22079269
- Hotamisligil GS (2006) Inflammation and metabolic disorders. Nature. PMID 17167474
- Beale EG et al. (2003) Regulation of cytosolic phosphoenolpyruvate carboxykinase gene expression in adipocytes. Biochimie. PMID 14739072
- Rosell M et al. (2011) Role of nuclear receptor corepressor RIP140 in metabolic syndrome. Biochim Biophys Acta. PMID 21193034
- Dobrian AD (2012) A tale with a Twist: a developmental gene with potential relevance for metabolic dysfunction and inflammation in adipose tissue. Front Endocrinol (Lausanne). PMID 22969750